Organism: Homo sapiens
Category: Metabolite Pathway / Drug Action

Proteins
Protein kinase C alpha type (PRKCA, P17252); Histamine H1 receptor (HRH1, P35367); Nitric oxide synthase, endothelial (NOS3, P29474); Voltage-dependent P/Q-type calcium channel subunit alpha-1A (CACNA1A, O00555); Voltage-dependent L-type calcium channel subunit beta-1 (CACNB1, Q02641); Voltage-dependent calcium channel subunit alpha-2/delta-2 (CACNA2D2, Q9NY47); Inositol 1,4,5-trisphosphate receptor type 1 (ITPR1, Q14643); Myosin light chain 3 (MYL3, P08590); Calmodulin-1 (CALM1, P0DP23); Myosin light chain kinase, smooth muscle (MYLK, Q15746); Phospholipase; Calmodulin

Genes in the diagram
GNAQ, PLCB1, PPP1CB

Compounds and other labels in the diagram
Activation; Calcium; Citrulline; diacylglycerol; FAD; Flavin Mononucleotide; Histamine; Hydrogen Ion; Inhibition; Inositol 1,4,5-trisphosphate; L-Arginine; Magnesium; Manganese; NADP; NADPH; Nitric oxide; Orphenadrine; Oxygen; Phosphatidylinositol 4,5-bisphosphate; Protein; Tetrahydrobiopterin; Water

Description
Orphenadrine is a muscarinic antagonist and H1 anti-histamine used as an adjunct for the symptomatic relief of musculoskeletal pain and discomfort. H1-antihistamines interfere with the agonist action of histamine at the H1 receptor and are administered to attenuate inflammatory process in order to treat conditions such as allergic rhinitis, allergic conjunctivitis, and urticaria. H1-antihistamines act on H1 receptors in T-cells to inhibit the immune response, in blood vessels to constrict dilated blood vessels, and in smooth muscles of lungs and intestines to relax those muscles. Allergies causes blood vessel dilation which causes swelling (edema) and fluid leakage. Orphenadrine inhibits the H1 histamine receptor on blood vessel endothelial cells. This normally activates the Gq signalling cascade which activates phospholipase C which catalyzes the production of Inositol 1,4,5-trisphosphate (IP3) and Diacylglycerol (DAG). Because of the inhibition, IP3 doesn't activate the release of calcium from the sarcoplasmic reticulum, and DAG doesn't activate the release of calcium into the cytosol of the endothelial cell. This causes a low concentration of calcium in the cytosol, and it, therefore, cannot bind to calmodulin. Calcium bound calmodulin is required for the activation of the calmodulin-binding domain of nitric oxide synthase. The inhibition of nitric oxide synthesis prevents the activation of myosin light chain phosphatase. This causes an accumulation of myosin light chain-phosphate which causes the muscle to contract and the blood vessel to constrict, decreasing the swelling and fluid leakage from the blood vessels caused by allergens.

References
PMID 22035879, PMID 7913608, PMID 2174351, PMID 26499181, PMID 2890562, PMID 6701456, PMID 6387510, PMID 4074605, PMID 6449094, PMID 29126136, PMID 6385987, PMID 7925473, PMID 12508121, PMID 3417683, PMID 3357795, PMID 2789520

Pathway: Orphenadrine H1-Antihistamine Blood Vessel Constriction Action Pathway (SMP0175019)